Left side:
- D-ribulose: CHEBI:17173; formula C5H10O5, charge 0; SMILES O=C(CO)[C@H](O)[C@H](O)CO
- ATP [ATP(4−)]: CHEBI:30616; formula C10H12N5O13P3, charge -4; SMILES Nc1ncnc2c1ncn2[C@@H]1O[C@H](COP(=O)([O-])OP(=O)([O-])OP(=O)([O-])[O-])[C@@H](O)[C@H]1O
Right side:
- D-ribulose 1-phosphate [D-ribulose 1-phosphate(2−)]: CHEBI:71680; formula C5H9O8P, charge -2; SMILES O=C(COP(=O)([O-])[O-])[C@H](O)[C@H](O)CO
- ADP [ADP(3−)]: CHEBI:456216; formula C10H12N5O10P2, charge -3; SMILES Nc1ncnc2c1ncn2[C@@H]1O[C@H](COP(=O)([O-])OP(=O)([O-])[O-])[C@@H](O)[C@H]1O
- H(+) [hydron]: CHEBI:15378; formula H, charge 1; SMILES [H+]
Reaction SMILES (left to right): O=C(CO)[C@H](O)[C@H](O)CO.NC1=NC=NC2=C1N=CN2[C@@H]1O[C@H](COP(=O)([O-])OP(=O)([O-])OP(=O)([O-])[O-])[C@@H](O)[C@H]1O>>O=C(COP(=O)([O-])[O-])[C@H](O)[C@H](O)CO.NC1=NC=NC2=C1N=CN2[C@@H]1O[C@H](COP(=O)([O-])OP(=O)([O-])[O-])[C@@H](O)[C@H]1O.[H+]
Status: approved, chemically balanced.

Enzymes curated in Swiss-Prot (1 proteins, 1 organisms):
- Escherichia coli (strain K12): fucK, L-fuculokinase (P11553; physiological direction left-to-right; experimental; PMID:4323967, PMID:4928018)

Literature: PMID:4323967, PMID:4928018

These participants make up RHEA:64868: D-ribulose + ATP = D-ribulose 1-phosphate + ADP + H(+)
Cross-references: EcoCyc DARABKIN-RXN; MetaCyc DARABKIN-RXN
